A KEGG ortholog group

Reactions catalysed:
  4-Oxo-1-(3-pyridyl)-1-butanone + NADP+ + H2O <=> 3-Succinoylpyridine + NADPH + H+ (R10105)

Pathways:
  Nicotinate and nicotinamide metabolism (map00760)
  Metabolic pathways (map01100)
  Microbial metabolism in diverse environments (map01120)

Modules:
  Nicotine degradation, pyrrolidine pathway, nicotine => succinate semialdehyde (M00811)

Functional classification:
  Enzymes > 1. Oxidoreductases > 1.2  Acting on the aldehyde or oxo group of donors > 1.2.1  With NAD+ or NADP+ as acceptor > 1.2.1.83  this ortholog

Name of this ortholog: 3-succinoylsemialdehyde-pyridine dehydrogenase
KEGG ortholog K19700
Symbol: sap
EC: 1.2.1.83

Cross-references:
  COG: COG1012

References:
  Qiu J et al. Functional identification of two novel genes from Pseudomonas sp. strain HZN6 involved in the catabolism of nicotine. Appl Environ Microbiol 78:2154-60 (2012) doi:10.1128/AEM.07025-11
